Arbutamine Action Pathway (SMP0123258)

Organism: Homo sapiens
Category: Drug Action

Description:
Arbutamine is a synthetic catecholamine non-selective beta-adrenergic agonist. It is administered a closed-loop, computer-controlled drug-delivery system and is indicated to elicit acute cardiovascular responses, similar to a response by exercise. This is used for diagnosing the presence or absence of coronary artery disease in patients who cannot exercise properly and is used to treat conditions including mild or transient episodes of heart block that doesn't require pacing, extreme cases of heart block and Adams-Stokes attacks (except when caused by ventricular tachycardia or fibrillation), cardiac arrest until electric shock or pacemaker therapy is available, bronchospasm occurring during anesthesia, and as an adjunct to in the treatment of hypovolemic and septic shock, low cardiac output states, congestive heart failure, and cardiogenic shock. The actions of arbutamine are mostly observed in heart muscle, where it binds to beta-1 adrenergic receptors, and smooth muscle (bronchi, blood vessel, GI tract and uterus), where it exerts it’s effects via beta-2 adrenergic receptors. In the heart, arbutamine binds to and activates the beta-1 adrenergic receptor, which is coupled to the G-protein signaling cascade. Activation of the receptor activates the signaling cascade which leads to activated protein kinase. Protein kinase activates calcium channels in the membrane, causing them to open and allow Ca2+ to enter the cell. Due to this effect, there is high concentration of Ca2+ in the cell. Ca2+ activates the ryanodine receptor on the sarcoplasmic reticulum, which transports Ca2+ from the sarcoplasmic reticulum into the cytosol. the high concentration of Ca2+ in the cytosol binds to troponin to cause muscle contraction. The high concentration of Ca2+ means that more Ca2+ binds to troponin, increasing inotropy. In non-cardiac myocytes, an increase in intracellular Ca2+ increases the slop of phase 4 of the action potential. The threshold is reached faster, therefore, the heart rate is increased. In the smooth muscle, Ca2+-calmodulin complex activates myosin-LC kinase which activates myosin-LC. The activated myosin-LC causes contraction. Arbutamine binds to and activates beta-2 adrenergic receptor, activating the G-protein signaling cascade. The G-protein signaling cascade produces cAMP, which inhibits myosin-LC kinase. This prevents the activation of myosin-LC and as a result, decreases smooth muscle contraction. Possible side effects from taking isoprenaline include headache, dizziness, upset stomach, flushing, fatigue, nervousness, angina, hypotension, hypertension, palpitations, ventricular arrhythmia, tachycardia, adams-stokes syndrome, dyspnea, edema, blurred vision, nausea, vomiting, tremor, weakness. Arbutamine is used over isoprenaline because the degree of hypotension that occurs is less with arbutamine because alpha receptor activity is retained.

Proteins:
Tropomyosin alpha-1 chain (TPM1, P09493); Tropomyosin beta chain (TPM2, P07951); Beta-1 adrenergic receptor (ADRB1, P08588); Ryanodine receptor 2 (RYR2, Q92736); cAMP-dependent protein kinase type I-alpha regulatory subunit (PRKAR1A, P10644); Sodium/calcium exchanger 1 (SLC8A1, P32418); Sarcoplasmic/endoplasmic reticulum calcium ATPase 2 (ATP2A2, P16615); cAMP-dependent protein kinase catalytic subunit alpha (PRKACA, P17612)

Compounds and other labels in the diagram:
Acebutolol; Adenosine diphosphate; Adenosine triphosphate; Arbutamine; Calcium; Phosphate; Sodium; Troponin; Water

References:
PMID 17139284, PMID 17016423, PMID 8723169, PMID 29126136, PMID 10441323, PMID 10441324, PMID 2844796, PMID 1374913, PMID 11241183